MAFF (Homo sapiens): relations recorded in Comparative Toxicogenomics Database
This database curates links between chemicals and genes. Its gene-to-gene pairs are inferred by rule, often only because both genes are linked to the same chemical, so the cited papers may not show a direct effect.

MAFF has its expression controlled by AGT; EGF [PMID 24758408]; ESR2 [PMID 14699072, 19059307]; INS [PMID 28628672]; NOG [PMID 27188386]; NR1I2 [PMID 21127053]; TGFB1 [PMID 30165855].
MAFF is affected by (-)-anisomycin [PMID 24247028]; (-)-demecolcine [PMID 23649840]; (-)-epigallocatechin 3-gallate [PMID 22079256]; 1,4-benzoquinone [PMID 20491607]; 1-chloro-2,4-dinitrobenzene [PMID 20491607, 20566472]; 1-fluoro-2,4-dinitrobenzene [PMID 23999411]; 1-naphthyl isothiocyanate [PMID 27344345]; 1-phenyl-1,2-propanedione [PMID 20491607]; 17alpha-ethynylestradiol [PMID 20170705, 25064622, 26865667]; 17beta-estradiol [PMID 19619570, 20106945, 24758408, 25210133, 30165855, 31614463 and 2 more]; 2,2',4,4'-Tetrabromodiphenyl ether [PMID 19095052]; 2,3,7,8-tetrachlorodibenzodioxine [PMID 16704738, 18691609, 19619570, 19933214, 20106945, 21570461 and 11 more]; 2,3-dimethoxynaphthalene-1,4-dione [PMID 17547211]; 2-hexenal [PMID 20491607]; 2-palmitoylglycerol [PMID 37199045]; 3,3',4,4',5-pentachlorobiphenyl [PMID 19692669]; 3-isobutyl-1-methyl-7H-xanthine [PMID 28628672]; 4-(ethoxymethylene)-2-phenyloxazol-5-one [PMID 23999411]; Arsenic [PMID 32525701]; Arsenic Trioxide [PMID 16487037, 26705709]; BKM120 [PMID 36139627]; Bandrowski's base [PMID 20566472]; Copper [PMID 20971185, 25167922]; Delta(9)-tetrahydrocannabinol [PMID 29691375]; Enterolactone [PMID 19167446].
MAFF is affected by Heliotrine [PMID 26100227]; L-ascorbic acid [PMID 17639512]; Licochalcone B [PMID 33647349]; Mercury [PMID 19937285]; N(alpha)-methyl-L-tryptophan [PMID 22595364, 31054353]; N-nitrosodimethylamine [PMID 17547211]; S-(1,2-dichlorovinyl)-L-cysteine [PMID 33725128]; Senkirkine [PMID 26100227]; Silver [PMID 26014281, 28959546]; Vincristine [PMID 23649840]; Zinc deficiency [PMID 18593933]; acrylamide [PMID 32763439]; aflatoxin B1 [PMID 20106945, 25378103, 27153756, 30157460]; all-trans-retinoic acid [PMID 21934132, 23724009]; alpha-hexylcinnamaldehyde [PMID 20566472]; amiodarone [PMID 36586010]; antimony(0) [PMID 17547211]; antimycin A [PMID 33512557]; arachidonic acid [PMID 16704987]; aristolochic acid A [PMID 33212167]; arsenite(3-) [PMID 15894712, 22959463, 31646340]; atazanavir sulfate [PMID 32152650]; azathioprine [PMID 22623647]; azoxystrobin [PMID 33512557]; benzene [PMID 33064461].
MAFF is affected by benzo[a]pyrene [PMID 15894712, 19770486, 20106945, 21569818, 21632981, 22228805 and 4 more]; benzo[a]pyrene diol epoxide I [PMID 19150397, 20382639]; benzo[d]isothiazol-3-one [PMID 20491607]; benzyl cinnamate [PMID 20491607]; beta-naphthoflavone [PMID 32151702]; bexarotene [PMID 17178900]; bisphenol A [PMID 20170705, 28628672, 30903817, 33376534]; butanal [PMID 26079696]; cadmium atom [PMID 21120746, 31646340]; caffeine [PMID 35688186]; calcitriol [PMID 21592394]; cannabidiol [PMID 31518892]; carbamazepine [PMID 25979313]; chenodeoxycholic acid [PMID 32152650, 33819548]; chromium atom [PMID 17547211]; cinnamyl alcohol [PMID 20566472]; cisplatin [PMID 27392435]; citral [PMID 20491607]; cobalt dichloride [PMID 19376846, 22202117, 24386269, 24612858]; copper(II) oxide [PMID 22077320]; copper(II) sulfate [PMID 19549813]; coumestrol [PMID 19167446]; crocidolite asbestos [PMID 18687144, 25757056]; cyclosporin A [PMID 20106945, 21632981, 23958496, 25562108, 27344345, 27989131 and 1 more]; cylindrospermopsin [PMID 24921660].
MAFF is affected by deoxycholic acid [PMID 32152650, 33819548]; deoxynivalenol [PMID 24247028, 35307453]; dexamethasone [PMID 28628672]; diazinon [PMID 22964155]; diethyl maleate [PMID 20491607, 33545341]; diethyl sulfate [PMID 20491607]; diphenylcyclopropenone [PMID 20491607]; dipotassium bis[mu-tartrato(4-)]diantimonate(2-) trihydrate [PMID 17547211]; disulfiram [PMID 20566472]; dorsomorphin [PMID 27188386]; eugenol [PMID 20566472]; fluorescein 5-isothiocyanate [PMID 20491607]; formaldehyde [PMID 20655997, 20884683, 23649840]; fulvestrant [PMID 31646340]; genistein [PMID 20884965, 26865667]; geraniol [PMID 27683099]; glycochenodeoxycholic acid [PMID 32152650, 33819548]; glycocholic acid [PMID 32152650, 33819548]; glycodeoxycholic acid [PMID 32152650, 33819548]; hydrogen peroxide [PMID 20044591]; hydroquinone [PMID 31256213]; hydroxycitronellal [PMID 20491607]; hypochlorous acid [PMID 18156441]; indometacin [PMID 28628672]; iron dichloride [PMID 35984750].
MAFF is affected by isoeugenol [PMID 20491607, 20566472]; isotretinoin [PMID 20436886]; lead(0) [PMID 28903495]; leflunomide [PMID 28988120]; menadione [PMID 20044591]; mercury dibromide [PMID 27188386]; methyl methanesulfonate [PMID 23649840, 26011545]; methyl non-2-ynoate [PMID 20491607]; methylarsonous acid [PMID 20886546]; methylisothiazolinone [PMID 31629900]; methylmercury chloride [PMID 23179753, 23458150, 26272509, 27188386, 28001369, 31378766 and 1 more]; methyltestosterone [PMID 27344345]; mono(2-ethylhexyl) phthalate [PMID 16809437, 36695872]; n-propyl gallate [PMID 20491607]; nefazodone [PMID 32152650]; nickel dichloride [PMID 17547211]; nickel sulfate [PMID 16166746, 18651567, 20566472]; obeticholic acid [PMID 27939613]; organoselenium compound [PMID 25167922]; ozone [PMID 35430440]; p-chloromercuribenzoic acid [PMID 27188386]; paracetamol [PMID 21420995, 29067470, 32479839, 33387578, 33819548]; paraquat [PMID 32680482, 35182771]; pentanal [PMID 26079696]; perfluorooctanoic acid [PMID 25868421, 36326898].
MAFF is affected by perillyl aldehyde [PMID 20491607]; phenobarbital [PMID 19159669]; phenylmercury acetate [PMID 26272509, 27188386]; phthalic anhydride [PMID 20491607]; picoxystrobin [PMID 33512557]; potassium chromate [PMID 22079256]; potassium dichromate [PMID 17547211, 23608068, 23718831]; pyrrolizidine alkaloid [PMID 26100227]; quercetin [PMID 17639512, 21632981]; raloxifene hydrochloride [PMID 19059307]; rifampicin [PMID 21127053]; rigosertib [PMID 22351695]; rotenone [PMID 33512557, 36586010]; salicylic acid [PMID 20491607]; senecionine [PMID 26100227]; silicon dioxide [PMID 19073995, 23221170, 25351596, 25895662, 29203145, 33720480]; sodium arsenite [PMID 16014739, 16966095, 20886546, 29301061, 29361514]; sodium dodecyl sulfate [PMID 20491607]; sotorasib [PMID 36139627]; tamoxifen [PMID 19059307]; tartrazine [PMID 33819548]; tert-butyl hydroperoxide [PMID 15336504]; testosterone [PMID 21592394]; thimerosal [PMID 27188386]; titanium dioxide [PMID 34973136].
MAFF is affected by trametinib [PMID 36139627]; triacsin C [PMID 16704987]; trichostatin A [PMID 24935251, 26272509, 27188386]; troglitazone [PMID 19140230]; tunicamycin [PMID 17127020, 33545341]; urethane [PMID 28818685]; valproic acid [PMID 25064622, 25979313, 29154799]; valsartan [PMID 19225232]; vorinostat [PMID 27188386]; zinc dichloride [PMID 22202117]; zoledronic acid [PMID 24714768].